7-cyano-7-deazaguanine biosynthesis in Azorhizobium caulinodans (strain ATCC 43989 / DSM 5975 / JCM 20966 / LMG 6465 / NBRC 14845 / NCIMB 13405 / ORS 571)

Class: Purine metabolism

Member: 7-cyano-7-deazaguanine synthase, gene queC (AZC_3675), UniProt A8IMX7, EC 6.3.4.20
  7-carboxy-7-carbaguanine + NH4(+) + 2 ATP => 7-cyano-7-carbaguanine + 2 AMP + 2 diphosphate + 2 H(+) [RHEA:27982]
  7-carboxy-7-carbaguanine + ATP + H(+) => 7-carboxyadenylyl-7-carbaguanine + diphosphate [RHEA:85175]
  7-carboxyadenylyl-7-carbaguanine + NH4(+) => 7-amido-7-carbaguanine + AMP + 2 H(+) [RHEA:85179]
  7-amido-7-carbaguanine + ATP => 7-iminomethyladenylyl-7-carbaguanine + diphosphate [RHEA:85183]
  7-iminomethyladenylyl-7-carbaguanine => 7-cyano-7-carbaguanine + AMP + H(+) [RHEA:85187]
  Cofactors: Zn(2+)
  Function: Catalyzes the ATP-dependent conversion of 7-carboxy-7-deazaguanine (CDG) to 7-cyano-7-deazaguanine (preQ(0)).
  Evidence for the pathway: by sequence model
